EC 1.3.5.B4: beta-carotene monoketolase (BRENDA)
Class: Oxidoreductases > Acting on the CH-CH group of donors > With a quinone or related compound as acceptor
Synonyms: beta-carotene 4-monoketolase, beta-carotene ketolase, bkt, CrtO, CrtO beta-carotene ketolase, CrtW, slr0088